Organism: Homo sapiens
Source: CollecTRI
Content: signed transcription factor to target gene interactions collected from curated and text-mined resources

Activated targets (1):
- HTR1A (5-hydroxytryptamine receptor 1A): ExTRI, NTNU curated, TFactS; PMID 21182526

Repressed targets (1):
- ICAM1 (intercellular adhesion molecule 1): SIGNOR, TFactS; PMID 12761502

Targets with no sign in the literature, counted as activated by default (6):
- DDC (dopa decarboxylase): ExTRI, TFactS; PMID 10575032
- QDPR (quinoid dihydropteridine reductase): GOA; PMID 25642596
- GCH1 (GTP cyclohydrolase 1): GOA; PMID 25642596
- GCHFR (GTP cyclohydrolase I feedback regulator): GOA; PMID 25642596
- SLC6A4 (solute carrier family 6 member 4): TFactS
- TPH1 (tryptophan hydroxylase 1): TFactS

Transcription factor: FEV (FEV transcription factor, ETS family member)
